Reaction: trans-Geranyl-CoA + a reduced two electron carrier = Citronellyl-CoA + Acceptor
Not balanced or not checked.

The same reaction in each source database:
- ModelSEED: Citronellyl-CoA + Acceptor = trans-Geranyl-CoA + Donor-H2

Names: citronellyl-CoA dehydrogenase; RXN-11915.c
EC numbers: 1.3.99.-
Source identifiers: ModelSEED rxn22229
MetaNetX MNXR176202
